TBCB
Organism: Homo sapiens
Identifier: Q99426
Protein name: Tubulin-folding cofactor B

Regulation collected from pathway and interaction resources:
PAK1 (Serine/threonine-protein kinase PAK 1) activates TBCB [PhosphoSite, SIGNOR, dbPTM, iPTMnet, phosphoELM; PMID 15831477, 18048340]
ATM (Serine-protein kinase ATM) acts on TBCB [SPIKE; PMID 17525332]
ATR (Serine/threonine-protein kinase ATR) acts on TBCB [SPIKE; PMID 18077418]
CUL3 (Cullin-3) inhibits TBCB [SIGNOR; PMID 18680552]
Phosphorylation at Ser65 by PAK1 [PhosphoSite, SIGNOR, dbPTM, phosphoELM; PMID 15831477]
Phosphorylation at Ser128 by PAK1 [PhosphoSite, SIGNOR, dbPTM, phosphoELM; PMID 15831477]
Binding partners, no direction known: GAN [HPRD, Lit-BM-17, SPIKE; PMID 16303566, 17145710]; TUBA4A [HPRD, SPIKE; PMID 9265649, 16713569]; USP7 [HPRD, Lit-BM-17, SPIKE; PMID 16713569]

Intercellular roles and location: intracellular